Organism: Homo sapiens

Regulation collected from pathway and interaction resources:
1. BIRC6+RPS27A complex activates [this gene product] [SIGNOR; PMID 34199813]
2. BIRC6+UBA52 complex activates [this gene product] [SIGNOR; PMID 34199813]
3. BIRC6+UBB complex activates [this gene product] [SIGNOR; PMID 34199813]
4. BIRC6+UBC complex activates [this gene product] [SIGNOR; PMID 34199813]
5. RPS27A+UBE2A complex activates [this gene product] [SIGNOR; PMID 34199813]
6. RPS27A+UBE2B complex activates [this gene product] [SIGNOR; PMID 34199813]
7. RPS27A+UBE2C complex activates [this gene product] [SIGNOR; PMID 34199813]
8. RPS27A+UBE2D1 complex activates [this gene product] [SIGNOR; PMID 34199813]
9. RPS27A+UBE2D2 complex activates [this gene product] [SIGNOR; PMID 34199813]
10. RPS27A+UBE2D3 complex activates [this gene product] [SIGNOR; PMID 34199813]
11. RPS27A+UBE2D4 complex activates [this gene product] [SIGNOR; PMID 34199813]
12. RPS27A+UBE2E1 complex activates [this gene product] [SIGNOR; PMID 34199813]
13. RPS27A+UBE2E2 complex activates [this gene product] [SIGNOR; PMID 34199813]
14. RPS27A+UBE2E3 complex activates [this gene product] [SIGNOR; PMID 34199813]
15. RPS27A+UBE2G1 complex activates [this gene product] [SIGNOR; PMID 34199813]
16. RPS27A+UBE2G2 complex activates [this gene product] [SIGNOR; PMID 34199813]
17. RPS27A+UBE2H complex activates [this gene product] [SIGNOR; PMID 34199813]
18. RPS27A+UBE2I complex activates [this gene product] [SIGNOR; PMID 34199813]
19. RPS27A+UBE2J1 complex activates [this gene product] [SIGNOR; PMID 34199813]
20. RPS27A+UBE2J2 complex activates [this gene product] [SIGNOR; PMID 34199813]
21. RPS27A+UBE2K complex activates [this gene product] [SIGNOR; PMID 34199813]
22. RPS27A+UBE2L3 complex activates [this gene product] [SIGNOR; PMID 34199813]
23. RPS27A+UBE2L5 complex activates [this gene product] [SIGNOR; PMID 34199813]
24. RPS27A+UBE2L6 complex activates [this gene product] [SIGNOR; PMID 34199813]
25. RPS27A+UBE2M complex activates [this gene product] [SIGNOR; PMID 34199813]
26. RPS27A+UBE2N complex activates [this gene product] [SIGNOR; PMID 34199813]
27. RPS27A+UBE2NL complex activates [this gene product] [SIGNOR; PMID 34199813]
28. RPS27A+UBE2Q1 complex activates [this gene product] [SIGNOR; PMID 34199813]
29. RPS27A+UBE2Q2 complex activates [this gene product] [SIGNOR; PMID 34199813]
30. RPS27A+UBE2R2 complex activates [this gene product] [SIGNOR; PMID 34199813]
31. RPS27A+UBE2S complex activates [this gene product] [SIGNOR; PMID 34199813]
32. RPS27A+UBE2T complex activates [this gene product] [SIGNOR; PMID 34199813]
33. RPS27A+UBE2U complex activates [this gene product] [SIGNOR; PMID 34199813]
34. RPS27A+UBE2V1 complex activates [this gene product] [SIGNOR; PMID 34199813]
35. RPS27A+UBE2V2 complex activates [this gene product] [SIGNOR; PMID 34199813]
36. RPS27A+UBE2W complex activates [this gene product] [SIGNOR; PMID 34199813]
37. RPS27A+UBE2Z complex activates [this gene product] [SIGNOR; PMID 34199813]
38. UBA52+UBE2A complex activates [this gene product] [SIGNOR; PMID 34199813]
39. UBA52+UBE2B complex activates [this gene product] [SIGNOR; PMID 34199813]
40. UBA52+UBE2C complex activates [this gene product] [SIGNOR; PMID 34199813]
41. UBA52+UBE2D1 complex activates [this gene product] [SIGNOR; PMID 34199813]
42. UBA52+UBE2D2 complex activates [this gene product] [SIGNOR; PMID 34199813]
43. UBA52+UBE2D3 complex activates [this gene product] [SIGNOR; PMID 34199813]
44. UBA52+UBE2D4 complex activates [this gene product] [SIGNOR; PMID 34199813]
45. UBA52+UBE2E1 complex activates [this gene product] [SIGNOR; PMID 34199813]
46. UBA52+UBE2E2 complex activates [this gene product] [SIGNOR; PMID 34199813]
47. UBA52+UBE2E3 complex activates [this gene product] [SIGNOR; PMID 34199813]
48. UBA52+UBE2G1 complex activates [this gene product] [SIGNOR; PMID 34199813]
49. UBA52+UBE2G2 complex activates [this gene product] [SIGNOR; PMID 34199813]
50. UBA52+UBE2H complex activates [this gene product] [SIGNOR; PMID 34199813]
51. UBA52+UBE2I complex activates [this gene product] [SIGNOR; PMID 34199813]
52. UBA52+UBE2J1 complex activates [this gene product] [SIGNOR; PMID 34199813]
53. UBA52+UBE2J2 complex activates [this gene product] [SIGNOR; PMID 34199813]
54. UBA52+UBE2K complex activates [this gene product] [SIGNOR; PMID 34199813]
55. UBA52+UBE2L3 complex activates [this gene product] [SIGNOR; PMID 34199813]
56. UBA52+UBE2L5 complex activates [this gene product] [SIGNOR; PMID 34199813]
57. UBA52+UBE2L6 complex activates [this gene product] [SIGNOR; PMID 34199813]
58. UBA52+UBE2M complex activates [this gene product] [SIGNOR; PMID 34199813]
59. UBA52+UBE2N complex activates [this gene product] [SIGNOR; PMID 34199813]
60. UBA52+UBE2NL complex activates [this gene product] [SIGNOR; PMID 34199813]
61. UBA52+UBE2Q1 complex activates [this gene product] [SIGNOR; PMID 34199813]
62. UBA52+UBE2Q2 complex activates [this gene product] [SIGNOR; PMID 34199813]
63. UBA52+UBE2R2 complex activates [this gene product] [SIGNOR; PMID 34199813]
64. UBA52+UBE2S complex activates [this gene product] [SIGNOR; PMID 34199813]
65. UBA52+UBE2T complex activates [this gene product] [SIGNOR; PMID 34199813]
66. UBA52+UBE2U complex activates [this gene product] [SIGNOR; PMID 34199813]
67. UBA52+UBE2V1 complex activates [this gene product] [SIGNOR; PMID 34199813]
68. UBA52+UBE2V2 complex activates [this gene product] [SIGNOR; PMID 34199813]
69. UBA52+UBE2W complex activates [this gene product] [SIGNOR; PMID 34199813]
70. UBA52+UBE2Z complex activates [this gene product] [SIGNOR; PMID 34199813]
71. UBB+UBE2A complex activates [this gene product] [SIGNOR; PMID 34199813]
72. UBB+UBE2B complex activates [this gene product] [SIGNOR; PMID 34199813]
73. UBB+UBE2C complex activates [this gene product] [SIGNOR; PMID 34199813]
74. UBB+UBE2D1 complex activates [this gene product] [SIGNOR; PMID 34199813]
75. UBB+UBE2D2 complex activates [this gene product] [SIGNOR; PMID 34199813]
76. UBB+UBE2D3 complex activates [this gene product] [SIGNOR; PMID 34199813]
77. UBB+UBE2D4 complex activates [this gene product] [SIGNOR; PMID 34199813]
78. UBB+UBE2E1 complex activates [this gene product] [SIGNOR; PMID 34199813]
79. UBB+UBE2E2 complex activates [this gene product] [SIGNOR; PMID 34199813]
80. UBB+UBE2E3 complex activates [this gene product] [SIGNOR; PMID 34199813]
81. UBB+UBE2G1 complex activates [this gene product] [SIGNOR; PMID 34199813]
82. UBB+UBE2G2 complex activates [this gene product] [SIGNOR; PMID 34199813]
83. UBB+UBE2H complex activates [this gene product] [SIGNOR; PMID 34199813]
84. UBB+UBE2I complex activates [this gene product] [SIGNOR; PMID 34199813]
85. UBB+UBE2J1 complex activates [this gene product] [SIGNOR; PMID 34199813]
86. UBB+UBE2J2 complex activates [this gene product] [SIGNOR; PMID 34199813]
87. UBB+UBE2K complex activates [this gene product] [SIGNOR; PMID 34199813]
88. UBB+UBE2L3 complex activates [this gene product] [SIGNOR; PMID 34199813]
89. UBB+UBE2L5 complex activates [this gene product] [SIGNOR; PMID 34199813]
90. UBB+UBE2L6 complex activates [this gene product] [SIGNOR; PMID 34199813]
91. UBB+UBE2M complex activates [this gene product] [SIGNOR; PMID 34199813]
92. UBB+UBE2N complex activates [this gene product] [SIGNOR; PMID 34199813]
93. UBB+UBE2NL complex activates [this gene product] [SIGNOR; PMID 34199813]
94. UBB+UBE2Q1 complex activates [this gene product] [SIGNOR; PMID 34199813]
95. UBB+UBE2Q2 complex activates [this gene product] [SIGNOR; PMID 34199813]
96. UBB+UBE2R2 complex activates [this gene product] [SIGNOR; PMID 34199813]
97. UBB+UBE2S complex activates [this gene product] [SIGNOR; PMID 34199813]
98. UBB+UBE2T complex activates [this gene product] [SIGNOR; PMID 34199813]
99. UBB+UBE2U complex activates [this gene product] [SIGNOR; PMID 34199813]
100. UBB+UBE2V1 complex activates [this gene product] [SIGNOR; PMID 34199813]
101. UBB+UBE2V2 complex activates [this gene product] [SIGNOR; PMID 34199813]
102. UBB+UBE2W complex activates [this gene product] [SIGNOR; PMID 34199813]
103. UBB+UBE2Z complex activates [this gene product] [SIGNOR; PMID 34199813]
104. UBC+UBE2A complex activates [this gene product] [SIGNOR; PMID 34199813]
105. UBC+UBE2B complex activates [this gene product] [SIGNOR; PMID 34199813]
106. UBC+UBE2C complex activates [this gene product] [SIGNOR; PMID 34199813]
107. UBC+UBE2D1 complex activates [this gene product] [SIGNOR; PMID 34199813]
108. UBC+UBE2D2 complex activates [this gene product] [SIGNOR; PMID 34199813]
109. UBC+UBE2D3 complex activates [this gene product] [SIGNOR; PMID 34199813]
110. UBC+UBE2D4 complex activates [this gene product] [SIGNOR; PMID 34199813]
111. UBC+UBE2E1 complex activates [this gene product] [SIGNOR; PMID 34199813]
112. UBC+UBE2E2 complex activates [this gene product] [SIGNOR; PMID 34199813]
113. UBC+UBE2E3 complex activates [this gene product] [SIGNOR; PMID 34199813]
114. UBC+UBE2G1 complex activates [this gene product] [SIGNOR; PMID 34199813]
115. UBC+UBE2G2 complex activates [this gene product] [SIGNOR; PMID 34199813]
116. UBC+UBE2H complex activates [this gene product] [SIGNOR; PMID 34199813]
117. UBC+UBE2I complex activates [this gene product] [SIGNOR; PMID 34199813]
118. UBC+UBE2J1 complex activates [this gene product] [SIGNOR; PMID 34199813]
119. UBC+UBE2J2 complex activates [this gene product] [SIGNOR; PMID 34199813]
120. UBC+UBE2K complex activates [this gene product] [SIGNOR; PMID 34199813]
121. UBC+UBE2L3 complex activates [this gene product] [SIGNOR; PMID 34199813]
122. UBC+UBE2L5 complex activates [this gene product] [SIGNOR; PMID 34199813]
123. UBC+UBE2L6 complex activates [this gene product] [SIGNOR; PMID 34199813]
124. UBC+UBE2M complex activates [this gene product] [SIGNOR; PMID 34199813]
125. UBC+UBE2N complex activates [this gene product] [SIGNOR; PMID 34199813]
126. UBC+UBE2NL complex activates [this gene product] [SIGNOR; PMID 34199813]
127. UBC+UBE2Q1 complex activates [this gene product] [SIGNOR; PMID 34199813]
128. UBC+UBE2Q2 complex activates [this gene product] [SIGNOR; PMID 34199813]
129. UBC+UBE2R2 complex activates [this gene product] [SIGNOR; PMID 34199813]
130. UBC+UBE2S complex activates [this gene product] [SIGNOR; PMID 34199813]
131. UBC+UBE2T complex activates [this gene product] [SIGNOR; PMID 34199813]
132. UBC+UBE2U complex activates [this gene product] [SIGNOR; PMID 34199813]
133. UBC+UBE2V1 complex activates [this gene product] [SIGNOR; PMID 34199813]
134. UBC+UBE2V2 complex activates [this gene product] [SIGNOR; PMID 34199813]
135. UBC+UBE2W complex activates [this gene product] [SIGNOR; PMID 34199813]
136. UBC+UBE2Z complex activates [this gene product] [SIGNOR; PMID 34199813]

Intercellular roles and location: intracellular

Target: LONRF2
Identifier: Q1L5Z9
Protein name: LON peptidase N-terminal domain and RING finger protein 2